Organism: Homo sapiens
Assembly: Heterodimer

Components:
STAT3 (Signal transducer and activator of transcription 3, UniProt P40763), 1 copy
STAT5A (Signal transducer and activator of transcription 5A, UniProt P42229), 1 copy

Evidence: biological system reconstruction evidence based on inference from background scientific knowledge used in manual assertion (ECO:0005547)
References: PMID 24058793

Complex: STAT3/STAT5A complex
Complex Portal accession: CPX-6043

Signal transducer and transcription activator that mediates cellular responses to interleukins and other growth factors. It mediates the response to CSF1 (P09603).

Properties: Tyrosine phosphorylation enhances phosphor-Tyr:SH2 domain interactions and DNA-binding affinity.

Gene Ontology: DNA-binding transcription factor activity (GO:0003700); RNA polymerase II transcription regulator complex (GO:0090575); receptor signaling pathway via JAK-STAT (GO:0007259); RNA polymerase II transcription regulatory region sequence-specific DNA binding (GO:0000977); positive regulation of transcription by RNA polymerase II (GO:0045944)